PLK2 (Homo sapiens): relations recorded in HumanCyc
The pairs below are inferred automatically from reactions and complexes. Any citations are for those, not for the pair itself.

PLK2 catalyses a step that follows the step catalysed by OGA [PMID 11788610].